Organism: Homo sapiens

Complexes listed under this subunit:
1. [this subunit] x8 [PDB; PDB:8qch]

Subunit: MAPDA